PTPN7 (Homo sapiens): relations recorded in NCI Pathway Interaction Database
These relations were computed from reaction records, so a cited paper may support only one of the underlying steps.

PTPN7 changes the state of MAPK1 [PMID 1381507, 8376945, 10206983, 10702794, 16210616]; MAPK3 [PMID 1381507, 8376945, 10206983, 10702794, 16210616].
PTPN7 controls phosphorylation of MAPK1 [PMID 1381507, 8376945, 10206983, 16210616]; MAPK3 [PMID 1381507, 8376945, 10206983, 16210616].